UBQLN4: innate immunity interactions
Curated in InnateDB. Organism: Homo sapiens.

- ADAM33 physically associates with UBQLN4 (physical association). two hybrid, PMID 16713569
- UBQLN4 physically associates with ADAM33 (physical association). two hybrid, PMID 16713569
- UBQLN4 physically associates with EDN1 (physical association). two hybrid, PMID 16713569